Exendin-4 as a Versatile Therapeutic Agent for the Amelioration of Diabetic Changes
Exendin-4 as a Versatile Therapeutic Agent for the Amelioration of Diabetic Changes. Hadi Rajabi, et al. Adv Pharm Bull. 2022 Mar;12(2):237-247. PMC9106955, F3

The critical activity of EX-4 correlates with the induction of multiple downstream effectors from different signaling pathways. As previously mentioned, different biological processes such as cell proliferation and apoptosis modulation are initiated through activation of phosphatidylinositol 3-kinase/Akt (PI3K/AKT) adenylyl cyclase/protein kinase A signaling pathways. In PI3K/AKT axis, the activation of PI3K phosphorylates Akt factor which in turn affects the dynamic of different factors. For example, it was mentioned that activated Akt could increase the level of nitric oxide (NO) by phosphorylation of endothelial nitric oxide (eNOS) and contributes to the modulation of nitrosative stress. Of note, EX-4 has the potential to regulate the function of neurons by the suppression of glycogen synthase kinase-3β (GSK-3β). The decrease of GSK-3β function declines Tau protein phosphorylation thereby prohibits the aggregation of α-synuclein. Therefore, EX-4 is able to modulate the function of neurons and endothelial cells (ECs) during pathological conditions. It is noteworthy to mention that the application of EX-4 could decrease the cytopathic effects of Parkinson’s and Alzheimer’s diseases. In addition, it was well-established that the activation of microglial nuclear factor-ƙB (NF-ƙB) after administration of EX-4 provokes pro-inflammatory responses. One of the possible therapeutic effects of EX-4 on the injured cells could be related to the modulation of apoptosis. It was determined that the activation of Akt by EX-4 inhibits Caspase cascade such as caspase-9 and -3. In addition, the inhibition of pro-apoptotic factors such as Bad and Forkhead box O (FOXO) transcription factors decreased apoptotic changes. The above-mentioned factors are thought to participate in different cell activities (). For instance, the critical role of EX-4 was determined in the regulation of β-cell proliferation via PI3K/Akt and mTORC1/S6K1-dependent signaling pathway. , In contrast to the induction of cell proliferation, and increased proliferation rate could be correlated with the abortion of lipotoxicity-induced apoptosis after induction of protein kinase B and inhibition of mitochondrial-derived Caspase 3 while the transcription of Bcl-2 was found to up-regulate under these conditions. , In addition to the therapeutic effects of EX-4 on insulin-producing cells, exposure of human endothelial cell lines to EX-4 pre-treated with apoptosis inducer tunicamycin decreased the possibility of atherosclerosis by reducing phosphorylated inositol requiring enzyme-1α/inositol requiring enzyme-1α ratio. Phosphorylation of c-JNK is also diminished in EX-4-treated human endothelial cell lines. Considering the detrimental effects of accumulated free acids in the promotion of endothelial apoptotic changes, initiation of endothelial active fatty acids metabolic reaction is thought to be an efficient strategy to reduce diabetic micro- and macro-vascular pathologies. However, cautions must be considered for the administration of Ex-4 in diabetic candidates. For example, prolonged and continuous subcutaneous use of EX-4 possibly causes nausea, vomiting and a negligible increase in the heart rate. In addition, systemic intravenous injection of this compound was found to yield severe tachycardia and arrhythmias in non-diabetic and diabetes cases in the swine model.
